CELF3: pathway-derived functional interactions
Reactome functional interaction network. Organism: Homo sapiens.

- CELF3 is acted on by [expression control] REST.